Mitochondrial DNA in dynamics of the immune response to COVID-19
Roles of mitochondrial DNA in dynamics of the immune response to COVID-19. Ata Mahmoodpoor, et al. Gene. 2022 Aug 20;836:146681-146681. PMC9219426, F1

Schematic signaling pathway for the role of mtDNA in the activation of TLR9 in COVID-19. ACE2 and TMPRSS2 are critical players for SARS-CoV-2 cell entry. SARS-CoV-2 induces the release of mtDNA as the result of mitochondrial dysfunction. The transportation of mtDNA fragments to endosomes exposes them to TLR9. TLR9-MyD88-dependent activation of the NF-κB pathway induces the immune response by production of IL-6.

Text mining of the figure suggests these Homo sapiens genes: TMPRSS2, ACE2, TLR9, MYD88
